# DNA-directed RNA polymerase II subunit RPB9 (gene POLR2I, UniProt P36954, HMDBP11923, locus 19q12); also called RNA polymerase II subunit B9, DNA-directed RNA polymerase II subunit I, RNA polymerase II 14.5 kDa subunit, RPB14.5

Organism: Homo sapiens
Specific function: DNA-dependent RNA polymerase catalyzes the transcription of DNA into RNA using the four ribonucleoside triphosphates as substrates. Component of RNA polymerase II which synthesizes mRNA precursors and many functional non-coding RNAs. Pol II is the central component of the basal RNA polymerase II transcription machinery. It is composed of mobile elements that move relative to each other. RPB9 is part of the upper jaw surrounding the central large cleft and thought to grab the incoming DNA template (By similarity).

## Reactions
reaction R00435 (experimental data)
reaction R00441 (experimental data)
reaction R00442 (experimental data)
reaction R00443 (experimental data)

## Pathways
Epstein-Barr virus infection (map05169); Huntington disease (map05016); Purine metabolism (map00230); Pyrimidine metabolism (map00240); RNA polymerase (map03020)

## Associated metabolites
Adenosine triphosphate; Pyrophosphate; Guanosine triphosphate; Cytidine triphosphate; Uridine triphosphate

## Gene Ontology
Biological process: positive regulation of viral transcription; 7-methylguanosine mRNA capping; transcription-coupled nucleotide-excision repair; protein phosphorylation; mRNA splicing, via spliceosome; transcription elongation from RNA polymerase II promoter; transcription initiation from RNA polymerase II promoter; viral reproduction
Cellular component: DNA-directed RNA polymerase II, core complex
Molecular function: DNA-directed RNA polymerase activity; DNA binding; zinc ion binding; metal ion binding